A human signalling or metabolic network element (an asterisk marks a variant)

Definition:
glycosylase -> APEX == POLB

Steps:
Step 1: glycosylase (UNG, MUTYH, SMUG1, MPG, MBD4, TDG) activates APEX (APEX1).
Step 2: APEX forms a complex with POLB.

Genes:
- UNG; uracil DNA glycosylase (GeneID 7374)
- MUTYH; mutY DNA glycosylase (GeneID 4595)
- SMUG1; single-strand-selective monofunctional uracil-DNA glycosylase 1 (GeneID 23583)
- MPG; N-methylpurine DNA glycosylase (GeneID 4350)
- MBD4; methyl-CpG binding domain 4, DNA glycosylase (GeneID 8930)
- TDG; thymine DNA glycosylase (GeneID 6996)
- APEX1; apurinic/apyrimidinic endodeoxyribonuclease 1 (GeneID 328)
- POLB; DNA polymerase beta (GeneID 5423)

This network is Base excision and strand cleavage by monofunctional glycosylase.
KEGG network element N01433, Homo sapiens
Type: Reference

Network maps:
- Base excision repair (nt06504)

Pathways:
- Base excision repair (hsa03410)

References:
- Grundy GJ and Parsons JL. Base excision repair and its implications to cancer therapy. Essays Biochem 64:831-843 (2020) doi:10.1042/EBC20200013
- Robertson AB et al. DNA repair in mammalian cells: Base excision repair: the long and short of it. Cell Mol Life Sci 66:981-93 (2009) doi:10.1007/s00018-009-8736-z
- Hegde ML et al. Early steps in the DNA base excision/single-strand interruption repair pathway in mammalian cells. Cell Res 18:27-47 (2008) doi:10.1038/cr.2008.8
